superpathway of adenosine nucleotides de novo biosynthesis II

Source: MetaCyc pathway diagram

Processes:
1. a reduced thioredoxin + ADP => dADP + an oxidized thioredoxin + H2O
   catalysed by: RDPR-I (NrdA, NrdB); ribonucleoside-diphosphate reductase (AT3G23580, AT2G21790); ribonucleoside-diphosphate reductase (ribonucleoside-diphosphate reductase, small subunit R4, ribonucleoside-diphosphate reductase, large subunit R1, ribonucleoside-diphosphate reductase, small subunit R2)
2. ADP + a reduced NrdH glutaredoxin-like protein => dADP + H2O + an oxidized NrdH glutaredoxin-like protein
   catalysed by: ribonucleoside-diphosphate reductase 2 (NrdE, NrdF)
3. dADP + ATP => ADP + dATP
   catalysed by: AT4G09320; nucleoside diphosphate kinase (NDK A, NDK B); nucleoside diphosphate kinase; Ndk
4. asp + GTP + IMP => phosphate + GDP + adenylo-succinate + 2 H+
   catalysed by: AT3G57610; Ade12 (needs or is activated by Mg2+) (inhibited by ATP, hydroxylamine, chloride, GDP, GMP, Mn2+, ADP, Zn2+, AMP); PurA (needs or is activated by Mg2+) (inhibited by Zn2+, ppGp, ppGpp)
5. adenylo-succinate <=> fumarate + AMP
   catalysed by: PurB; adenylosuccinate lyase; Ade13
6. H+ + formate + ATP => dATP + CO2 + H2O
   catalysed by: NrdD (needs or is activated by dGTP) (inhibited by dATP, dTTP)
7. AMP + ATP <=> 2 ADP
   catalysed by: Adk (needs or is activated by Mg2+) (inhibited by Ap5A, Bz2ATP); AK 5; AT5G60340; YDR226W

Identifier: PWY-6126
